Dodecanol
Rattus norvegicus, Comparative Toxicogenomics Database, MeSH D007851

Effects on cell and tissue processes:
- [acetosulfame affects lipid metabolic process] which results in increased abundance of Dodecanol, in Plasma (PMID 35588986)
